Possible neurochemical/molecular pathways for stress-induced synaptic remodeling in medial prefrontal cortex
Preclinical Studies of Stress, Extinction, and Prefrontal Cortex: Intriguing Leads and Pressing Questions. Cara L. Wellman, et al. Psychopharmacology (Berl). 2019 Jan;236(1):59-72. PMC6374178, F4

Possible neurochemical/molecular pathways for stress-induced synaptic remodeling in medial prefrontal cortex. Above. In an unstressed animal, increases in postsynaptic glutamatergic signaling (1) are associated with BDNF release (2); BDNF’s activity at its TrkB receptor (3) results in increased synaptogenesis via an mTOR-dependent pathway (4). Below. During chronic stress, increased glucocorticoid signaling (1) results in loss of functional NMDA and AMPA receptors (2), which decreases postsynaptic glutamatergic signaling (3). Concurrent reductions in BDNF release (4) in medial prefrontal cortex decreases TrkB signaling (5), resulting in decreased synaptogenesis (6).

Candidate Homo sapiens genes, from OCR of the figure and alias matching: BDNF, MTOR, GC
